Reaction: thiamin:oxygen 5-oxidoreductase
KEGG reaction R02132

[Equation]
Thiamine + 2 Oxygen + H2O <=> Thiamine acetic acid + 2 Hydrogen peroxide

[Compounds]
- H2O (C00001, H2O)
- Oxygen (C00007, O2)
- Hydrogen peroxide (C00027, H2O2)
- Thiamine (C00378, C12H17N4OS)
- Thiamine acetic acid (C02892, C12H15N4O2S)

[Substrate-product pairs]
- Thiamine / Thiamine acetic acid (RC00651)
- Oxygen / Hydrogen peroxide (RC02755)

[Enzymes]
- thiamine oxidase (EC 1.1.3.23)

[Comment]
- two-step reaction (see R00033+R00072)

[Cross-references]
- RHEA: 21283

[References]
- Gomez-Moreno C and Edmondson DE. Evidence for an aldehyde intermediate in the catalytic mechanism of thiamine oxidase. Arch Biochem Biophys 239:46-52 (1985) PMID:2988447
